RHEA:68224: prekainate + 2-oxoglutarate + O2 + H(+) = kainate lactone + succinate + CO2 + H2O

Left side:
- prekainate [prekainate(1−)]: CHEBI:170011; formula C10H16NO4, charge -1; SMILES CC(C)=CC[NH2+][C@@H](CCC(=O)[O-])C(=O)[O-]
- 2-oxoglutarate [2-oxoglutarate(2−)]: CHEBI:16810; formula C5H4O5, charge -2; SMILES O=C([O-])CCC(=O)C(=O)[O-]
- O2 [dioxygen]: CHEBI:15379; formula O2, charge 0; SMILES O=O
- H(+) [hydron]: CHEBI:15378; formula H, charge 1; SMILES [H+]
Right side:
- kainate lactone [kainate lactone zwitterion]: CHEBI:177124; formula C10H15NO4, charge 0; SMILES CC1(C)OC(=O)C[C@@H]2[C@@H](C(=O)[O-])[NH2+]C[C@@H]21
- succinate [succinate(2−)]: CHEBI:30031; formula C4H4O4, charge -2; SMILES O=C([O-])CCC(=O)[O-]
- CO2 [carbon dioxide]: CHEBI:16526; formula CO2, charge 0; SMILES O=C=O
- H2O [water]: CHEBI:15377; formula H2O, charge 0; SMILES O
Reaction SMILES (left to right): CC(C)=CC[NH2+][C@@H](CCC(=O)[O-])C(=O)[O-].O=C([O-])CCC(=O)C(=O)[O-].O=O.[H+]>>CC1(C)OC(=O)C[C@@H]2[C@@H](C(=O)[O-])[NH2+]C[C@@H]21.O=C([O-])CCC(=O)[O-].O=C=O.[H]O[H]
Status: approved, chemically balanced.
Cross-references: MetaCyc RXN-20852

Enzymes curated in Swiss-Prot (1 proteins, 1 organisms):
- Digenea simplex (Marine red alga) (Conferva simplex): kabC, Alpha-ketoglutarate dependent kainoid synthase (A0A4D6IA61; physiological direction left-to-right; experimental; PMID:30995339)

Literature: PMID:30995339
